Regulog: RbsR - Bacillales
Species: Bacillales
Database: RegPrecise 3
Biological process: Ribose utilization
Effector: Ribose
Regulator family: LacI
Regulator type: Transcription factor
Regulation mode: repressor
Genomes: Bacillus clausii KSM-K16 (6 genes); Oceanobacillus iheyensis HTE831 (6 genes); Bacillus subtilis subsp. subtilis str. 168 (6 genes); Bacillus cereus ATCC 14579 (5 genes); Geobacillus kaustophilus HTA426 (6 genes); Bacillus halodurans C-125 (6 genes); Bacillus licheniformis DSM 13 (6 genes); Bacillus pumilus SAFR-032 (6 genes); Paenibacillus sp. JDR-2 (6 genes); Bacillus amyloliquefaciens FZB42 (6 genes); Anoxybacillus flavithermus WK1 (6 genes)
Most common sites: ATCTGTAACCGGTTACATGT, ATCTGAAACCGGTTCCATAT, CTATGTAAACGGTTACATAA, TTCTGTAAACGGTTACATGA, ATGTGTAACCGGTTACACAT, ATCTGTAACCGGTTACACAT

Regulated gene orthologs, most conserved first:
- rbsR (Transcriptional repressor of ribose utilization, LacI family): 11 of 11 genomes (ABC3549, OB2577, BSU35910, BC0659, GK3231, BH3727, BLi03840, BPUM_3263, Pjdr2_3988, RBAM_033080, Aflv_2673)
- rbsK (Ribokinase (EC 2.7.1.15)): 11 of 11 genomes (ABC3548, OB2576, BSU35920, BC0660, GK3230, BH3728, BLi03841, BPUM_3264, Pjdr2_3987, RBAM_033090, Aflv_2672)
- rbsD (D-ribose pyranase (D-ribose mutarotase) (EC 5.5.1.n1)): 11 of 11 genomes (ABC3547, OB2575, BSU35930, BC0661, GK3229, BH3729, BLi03842, BPUM_3265, Pjdr2_3986, RBAM_033100, Aflv_2671)
- rbsA (Ribose ABC transport system, ATP-binding protein RbsA (TC 3.A.1.2.1)): 11 of 11 genomes (ABC3546, OB2574, BSU35940, BC0662, GK3228, BH3730, BLi03843, BPUM_3266, Pjdr2_3985, RBAM_033110, Aflv_2670)
- rbsC (Ribose ABC transport system, permease protein RbsC (TC 3.A.1.2.1)): 11 of 11 genomes (ABC3545, OB2573, BSU35950, BC0663, GK3227, BH3731, BLi03844, BPUM_3267, Pjdr2_3984, RBAM_033120, Aflv_2669)
- rbsB (Ribose ABC transport system, periplasmic ribose-binding protein RbsB (TC 3.A.1.2.1)): 10 of 11 genomes (ABC3544, OB2572, BSU35960, GK3226, BH3732, BLi03845, BPUM_3268, Pjdr2_3983, RBAM_033130, Aflv_2668)
